Pathway figure: This diagram illustrates the complex interplay between metabolic modulation and immune checkpoint inhibition in the TME of CCA
Paper: Metabolic collusion driving immune evasion in cholangiocarcinoma: unmasking the dual control of the immuno-metabolic microenvironment. Jingnan Xue, et al. Front Immunol. 2025 Nov 28;16(NA). PMC12698618, F1
Text mining of the figure suggests these Homo sapiens genes: CD8A, CD8B, IDO1, NT5E, FBN2, CD274, ARG1, TINAGL1

Caption: This diagram illustrates the complex interplay between metabolic modulation and immune checkpoint inhibition in the TME of CCA. The CCA cells undergo metabolic reprogramming to hoard lipids and produce lactate, which fosters an acidic environment that suppresses immune cell activity. The figure shows various therapeutic strategies aimed at reversing immune suppression, including CD73 inhibitors, which block the immunosuppressive adenosine pathway, and IDO inhibitors targeting the tryptophan/arginine metabolic axis. The combination of anti-PD-1/PD-L1 antibodies and metabolic modulators is highlighted as a potential strategy to restore T cell function, promote tumor cell killing by CD8+ T cells, and activate macrophages (M1) to enhance antitumor immunity. The outcome is an integrated therapeutic approach that could improve clinical outcomes by altering the metabolic landscape of the tumor and overcoming immune evasion mechanisms. It visually summarizes the core problem (the “cold” tumor) and the proposed solution (metabolism-informed combination immunotherapy to create a “hot” tumor). CCA, Cholangiocarcinoma; TME, tumor microenvironment
